Pathway figure: Signaling pathways of RGS12 in tumor
Paper: The role of RGS12 in tissue repair and human diseases. Min Jiang, et al. Genes Dis. 2025 Jul;12(4). PMC12017852, F5
Text mining of the figure suggests these Homo sapiens genes: RGS12, MYCBP2, RHOA, PTEN, KIF2A, MTOR, MNX1

Caption: The signaling pathways of RGS12 in tumor. (i) RGS12 negatively regulates the level and activity of AKT protein to inhibit the expression of MNX1. (ii) RGS12 interacts with PTEN through the PDZ domain, up-regulating phosphorylation and sumoylation of PTEN, thereby inactivating the AKT/mTOR signaling pathway and suppressing OSCC growth. (iii) RGS12 enhances the phosphorylation of MYCBP2 to degrade the ciliary protein KIF2A. (iv) RGS12 binds to YAP and inhibits the nuclear translocation of YAP and the expression of Ezrin. RGS12, regulator of G protein signaling 12; AKT, protein kinase B; MNX1, motor neuron and pancreas homeobox 1; PTEN, phosphatase and tension homolog; PDZ, PSD-95/Discs large/ZO-1 homology; mTOR, mammalian target of rapamycin; OSCC, oral squamous cell carcinoma; MYCBP2, Myc-binding protein 2; KIF2A, kinase family member 2A; YAP, Yes-associated protein. This figure was drawn using Figdraw
